heparin, O-desulfated
Rattus norvegicus, Comparative Toxicogenomics Database, MeSH C410523

Interactions in context:
- heparin, O-desulfated results in decreased activity of [NFKB1 protein binds to RELA protein] (PMID 10843908)
